Organism: Homo sapiens

Ligands in cell-cell communication lists:
- MT-RNR2 (Humanin): listed by Cellinker (via LIANA)

Receptor: CNTFR+IL27RA+IL6ST